Organism: Homo sapiens
Source: miRTarBase
Content: experimentally tested microRNA to target interactions; genes are those of the organism named

Repressed targets with strong evidence (1):
- CXCL1 (C-X-C motif chemokine ligand 1): Luciferase reporter assay, qRT-PCR, Western blotting; PMID 34079750

Weak evidence from HITS-CLIP, PMID 19536157 (10):
- ACOX1 (acyl-CoA oxidase 1)
- ADAM17 (ADAM metallopeptidase domain 17)
- CDIPT (CDP-diacylglycerol--inositol 3-phosphatidyltransferase)
- FAHD1 (FAH domain containing oxaloacetate decarboxylase 1)
- FAM114A1 (family with sequence similarity 114 member A1)
- GOLGA2 (golgin A2)
- KBTBD6 (kelch repeat and BTB domain containing 6)
- MAPKAPK5 (MAPK activated protein kinase 5)
- ZBED1 (zinc finger BED-type containing 1)
- ZNF454 (zinc finger protein 454)

Weak evidence from HITS-CLIP, PMID 21572407 (1):
- PCNX2 (pecanex 2)

Weak evidence from HITS-CLIP, PMID 22927820 (7):
- CCDC30 (coiled-coil domain containing 30)
- ENTPD4 (ectonucleoside triphosphate diphosphohydrolase 4)
- HAS2 (hyaluronan synthase 2)
- LIAS (lipoic acid synthetase)
- MTMR9 (myotubularin related protein 9)
- SLC35F6 (solute carrier family 35 member F6)
- STAC2 (SH3 and cysteine rich domain 2)

Weak evidence from HITS-CLIP, PMID 23313552 (125):
- APEX2 (apurinic/apyrimidinic endodeoxyribonuclease 2)
- DCTN5 (dynactin subunit 5)
- CD28 (CD28 molecule)
- RNF115 (ring finger protein 115)
- ZNF7 (zinc finger protein 7)
- EIF2B2 (eukaryotic translation initiation factor 2B subunit beta)
- CEP104 (centrosomal protein 104)
- LRIF1 (ligand dependent nuclear receptor interacting factor 1)
- FAAP24 (FA core complex associated protein 24)
- RNF19B (ring finger protein 19B)
- TLR7 (toll like receptor 7)
- MYLK3 (myosin light chain kinase 3)
- MYO1F (myosin IF)
- RNF34 (ring finger protein 34)
- MTRFR (mitochondrial translation release factor in rescue)
- MYPN (myopalladin)
- TIMM10 (translocase of inner mitochondrial membrane 10)
- ASB16 (ankyrin repeat and SOCS box containing 16)
- PDHB (pyruvate dehydrogenase E1 subunit beta)
- BCAS4 (breast carcinoma amplified sequence 4)
- SUGP1 (SURP and G-patch domain containing 1)
- ESR2 (estrogen receptor 2)
- TRAF3IP2 (TRAF3 interacting protein 2)
- MSH3 (mutS homolog 3)
- PIGO (phosphatidylinositol glycan anchor biosynthesis class O)
- SLC1A5 (solute carrier family 1 member 5)
- PTGIS (prostaglandin I2 synthase)
- DNAJB13 (DnaJ heat shock protein family (Hsp40) member B13)
- ZNF665 (zinc finger protein 665)
- CFAP68 (cilia and flagella associated protein 68)
- NUGGC (nuclear GTPase, germinal center associated)
- TRIOBP (TRIO and F-actin binding protein)
- RFK (riboflavin kinase)
- GPR137B (G protein-coupled receptor 137B)
- DNAL1 (dynein axonemal light chain 1)
- STX4 (syntaxin 4)
- TNIP3 (TNFAIP3 interacting protein 3)
- LDHD (lactate dehydrogenase D)
- FKBP14 (FKBP prolyl isomerase 14)
- KLHL27 (kelch like family member 27)
- GTF2IRD2B (GTF2I repeat domain containing 2B)
- CCL5 (C-C motif chemokine ligand 5)
- CCDC125 (coiled-coil domain containing 125)
- RABGAP1L (RAB GTPase activating protein 1 like)
- GDF5-AS1 (GDF5 antisense RNA 1)
- ORAI2 (ORAI calcium release-activated calcium modulator 2)
- ABCG8 (ATP binding cassette subfamily G member 8)
- LRRD1 (leucine rich repeats and death domain containing 1)
- KCNK6 (potassium two pore domain channel subfamily K member 6)
- ATP1B3 (ATPase Na+/K+ transporting subunit beta 3)
- F2RL1 (F2R like trypsin receptor 1)
- CPT1A (carnitine palmitoyltransferase 1A)
- HS3ST1 (heparan sulfate-glucosamine 3-sulfotransferase 1)
- SGTB (small glutamine rich tetratricopeptide repeat co-chaperone beta)
- IRAK4 (interleukin 1 receptor associated kinase 4)
- RBM41 (RNA binding motif protein 41)
- PARD3 (par-3 family cell polarity regulator)
- HOOK3 (hook microtubule tethering protein 3)
- H2BC11 (H2B clustered histone 11)
- DDI2 (DDI proteasomal shuttling factor 2)
- METTL8 (methyltransferase 8, tRNA N3-cytidine)
- NOL9 (nucleolar protein 9)
- UBE2V2 (ubiquitin conjugating enzyme E2 V2)
- OCIAD1 (OCIA domain containing 1)
- SANBR (SANT and BTB domain regulator of CSR)
- BHMT2 (betaine--homocysteine S-methyltransferase 2)
- LGSN (lengsin, lens protein with glutamine synthetase domain)
- SLC35F5 (solute carrier family 35 member F5)
- ZNF578 (zinc finger protein 578)
- VPS53 (VPS53 subunit of GARP complex)
- TSPAN6 (tetraspanin 6)
- TMEM127 (transmembrane protein 127)
- SF3B3 (splicing factor 3b subunit 3)
- SERINC1 (serine incorporator 1)
- ACOT9 (acyl-CoA thioesterase 9)
- PRXL2A (peroxiredoxin like 2A)
- RPL14 (ribosomal protein L14)
- CAPZA2 (capping actin protein of muscle Z-line subunit alpha 2)
- MSRB2 (methionine sulfoxide reductase B2)
- SPRING1 (SREBF pathway regulator in golgi 1)
- SLC7A11 (solute carrier family 7 member 11)
- TMOD3 (tropomodulin 3)
- ZNF446 (zinc finger protein 446)
- CCDC198 (coiled-coil domain containing 198)
- FOXRED2 (FAD dependent oxidoreductase domain containing 2)
- DRAXIN (dorsal inhibitory axon guidance protein)
- ZNF426 (zinc finger protein 426)
- PDE4C (phosphodiesterase 4C)
- ZMAT3 (zinc finger matrin-type 3)
- SLC25A33 (solute carrier family 25 member 33)
- SLC6A4 (solute carrier family 6 member 4)
- C1orf50 (chromosome 1 open reading frame 50)
- C14orf119 (chromosome 14 open reading frame 119)
- UBOX5 (U-box domain containing 5)
- NUDT3 (nudix hydrolase 3)
- CXorf38 (chromosome X open reading frame 38)
- DNAJB4 (DnaJ heat shock protein family (Hsp40) member B4)
- BKGD (beta-keto-L-gulonate decarboxylase)
- ZNF174 (zinc finger protein 174)
- USP15 (ubiquitin specific peptidase 15)
- GPRIN3 (GPRIN family member 3)
- GNB5 (G protein subunit beta 5)
- GTF2IRD2 (GTF2I repeat domain containing 2)
- KCND3 (potassium voltage-gated channel subfamily D member 3)
- TENT4B (terminal nucleotidyltransferase 4B)
- THEM4 (thioesterase superfamily member 4)
- ZYG11A (zyg-11 family member A, cell cycle regulator)
- PRPF4 (pre-mRNA splicing tri-snRNP complex factor PRPF4)
- SYNPO2L (synaptopodin 2 like)
- MANEAL (mannosidase endo-alpha like)
- ANKS4B (ankyrin repeat and sterile alpha motif domain containing 4B)
- MINK1 (misshapen like kinase 1)
- ZNF347 (zinc finger protein 347)
- LINC00598 (long independently transcribed non-coding RNA 598)
- MAN2B2 (mannosidase alpha class 2B member 2)
- ABHD18 (abhydrolase domain containing 18)
- RTN2 (reticulon 2)
- LY6G5B (lymphocyte antigen 6 family member G5B)
- QRFPR (pyroglutamylated RFamide peptide receptor)
- GTF2H3 (general transcription factor IIH subunit 3)
- SH3BP5 (SH3 domain binding protein 5)
- GEMIN8 (gem nuclear organelle associated protein 8)
- ISCA2 (iron-sulfur cluster assembly 2)
- XTBD1 (XRN2 binding domain containing 1)
- WWC1 (WW and C2 domain containing 1)

Weak evidence from HITS-CLIP, PMID 23706177 (6):
RMND1, ZNF785, WDR73, RAB42, ABI2, N4BP2L2

Weak evidence from HITS-CLIP, PMID 23824327 (30):
APOH, C15orf40, CBX5, CHCHD5, CYB5A, DEGS1, ELOC, ESR1, FBXL2, FEM1A, GATAD1, GTF2H2C, H2BC8, ICA1L, LSM3, MELK, MFSD2A, OSTM1, PNRC1, POLM, POLR3F, RANGAP1, SEC23B, SLC35H1, SPCS1,
SPIB, SRCAP, TM4SF5, WDR53, ZNF554

Weak evidence from HITS-CLIP, PMID 24906430 (1):
- MYH9 (myosin heavy chain 9)

Weak evidence from HITS-CLIP, PMID 27418678 (11):
- SP2 (Sp2 transcription factor)
- C17orf75 (chromosome 17 open reading frame 75)
- DNAAF10 (dynein axonemal assembly factor 10)
- MPPE1 (metallophosphoesterase 1)
- SON (SON DNA and RNA binding protein)
- DCPH1 (damage control phosphatase 1)
- LRRC58 (leucine rich repeat containing 58)
- ZNF786 (zinc finger protein 786)
- MRPS10 (mitochondrial ribosomal protein S10)
- OLAH (oleoyl-ACP hydrolase)
- FAM241A (family with sequence similarity 241 member A)

Weak evidence from PAR-CLIP, HITS-CLIP, PMID 21572407 (1):
- ULK1 (unc-51 like autophagy activating kinase 1)

Weak evidence from PAR-CLIP, PMID 20371350 (16):
- AGMAT (agmatinase (putative))
- C18orf32 (chromosome 18 open reading frame 32)
- CCDC6 (coiled-coil domain containing 6)
- CLIP4 (CAP-Gly domain containing linker protein family member 4)
- COX6B1 (cytochrome c oxidase subunit 6B1)
- CRK (CRK proto-oncogene, adaptor protein)
- HAUS8 (HAUS augmin like complex subunit 8)
- KBTBD2 (kelch repeat and BTB domain containing 2)
- KLHL21 (kelch like family member 21)
- NR2F2 (nuclear receptor subfamily 2 group F member 2)
- POU2F1 (POU class 2 homeobox 1)
- PRRG4 (proline rich and Gla domain 4)
- PSD3 (pleckstrin and Sec7 domain containing 3)
- RBM12B (RNA binding motif protein 12B)
- RPL17-C18orf32 (RPL17-C18orf32 readthrough)
- ZBTB18 (zinc finger and BTB domain containing 18)

Weak evidence from PAR-CLIP, PMID 21572407 (34):
- SAMD12 (sterile alpha motif domain containing 12)
- POLR3A (RNA polymerase III subunit A)
- SIK1 (salt inducible kinase 1)
- GLO1 (glyoxalase I)
- GDF11 (growth differentiation factor 11)
- LIN52 (lin-52 DREAM MuvB core complex component)
- TMEM100 (transmembrane protein 100)
- ZNF805 (zinc finger protein 805)
- GATA6 (GATA binding protein 6)
- FOXJ2 (forkhead box J2)
- F2RL3 (F2R like thrombin or trypsin receptor 3)
- LCLAT1 (lysocardiolipin acyltransferase 1)
- MASTL (microtubule associated serine/threonine kinase like)
- MBNL3 (muscleblind like splicing regulator 3)
- RHOC (ras homolog family member C)
- PRKACB (protein kinase cAMP-activated catalytic subunit beta)
- DAD1 (defender against cell death 1)
- MED17 (mediator complex subunit 17)
- DIS3L (DIS3 like exosome 3'-5' exoribonuclease)
- SNAP47 (synaptosome associated protein 47)
- TNKS2 (tankyrase 2)
- FAABTP (fatty acid amide binding transmembrane protein)
- FAM89A (family with sequence similarity 89 member A)
- HOXB3 (homeobox B3)
- SH3GLB1 (SH3 domain containing GRB2 like, endophilin B1)
- RGMB (repulsive guidance molecule BMP co-receptor b)
- HSPA13 (heat shock protein family A (Hsp70) member 13)
- DNAJB14 (DnaJ heat shock protein family (Hsp40) member B14)
- EIF2S1 (eukaryotic translation initiation factor 2 subunit alpha)
- SAMD8 (sterile alpha motif domain containing 8)
- HSPA4L (heat shock protein family A (Hsp70) member 4 like)
- TFAP4 (transcription factor AP-4)
- PTPDC1 (protein tyrosine phosphatase domain containing 1)
- SATB2 (SATB homeobox 2)

Weak evidence from PAR-CLIP, PMID 22012620 (62):
ABHD15, ADAT2, ARL10, ATP6V1C1, AVL9, BRI3BP, BTG1, CCND2, CCSAP, CECR2, CLCN3, CUL3, DLGAP5, DPP8, DPYSL2, EEIG2, ELAVL2, ETNK1, EXO5, FBXL7, FHDC1, GALNT3, HABP4, HADHB, HAS3,
HIVEP2, HMBOX1, ICMT, IGF1R, INO80D, IRF2, KCNJ8, KLF3, KREMEN1, LEFTY1, LIMA1, MAP1B, MBNL1, MCUR1, NHSL2, NME6, PAK2, PALS1, PER1, PIGA, RASGEF1A, REST, RNASEH1, RPRD2, SAR1B,
SERF1A, SERF1B, SLAIN2, SUZ12, TIMM17A, TIPE1, TNFRSF10B, TXK, UNK, ZNF264, ZNF385A, ZNF532

Weak evidence from PAR-CLIP, PMID 22100165 (15):
FGF7, IFFO1, HIP1, ITGA2, TSR1, ZNF439, CADM2, MACIR, SORCS2, ABLIM1, BACH1, ATAD2, FAM9C, MICA, EMC1

Weak evidence from PAR-CLIP, PMID 22291592 (4):
MORC1, DDR2, FEM1C, SNX5

Weak evidence from PAR-CLIP, PMID 23446348 (74):
PARP1, IFNAR2, CRCP, PFKP, ELK4, HNRNPR, PLA2G12A, TTC9, PDPK1, CMPK1, RAB11FIP1, WSB1, HYPK, WEE1, MFAP2, IPO9, BMP8B, NR2C2, GPR157, DCTN6, EFCAB11, ZNF514, CREBRF, MED18, GINS4,
NR2F6, ZNF682, PRIM1, RESF1, NEK8, TMEM134, CRISPLD2, C9orf40, KCNA7, TMEM38A, SLC28A1, CYCS, FANCA, NFIB, COX19, SERF2, MIXL1, GABPB1, MED16, QSOX1, CREB1, TAOK1, ZNF12, BCL2L2, SBNO1,
CNKSR3, FOXK1, MFN1, MCM7, GIGYF1, FZD9, GPR155, CAVIN1, CEP72, YIPF4, YOD1, KIF6, UBXN2A, AGO3, TNRC6B, KCNMB1, FXYD5, ZNF317, DNAJC10, HMGB1, GRK7, FOXK2, SOCS5, UBN2

Weak evidence from PAR-CLIP, PMID 23592263 (28):
KPNA2 FZD6 FHIP2A ARID4B BLCAP ZFYVE26 SPRED1 MIGA2 CSNK1A1 ZBTB34 ZBTB33 APH1A MARK2 ERGIC2 ZNFX1 RAB22A MKNK2 BSCL2 DAZAP2 DUSP2 SLC22A23 KIF13A COX10 KIAA0513 MYO1D
LPAR2 CAPRIN2 NR1D2

Weak evidence from PAR-CLIP, PMID 24398324 (3):
- SUCO (SUN domain containing ossification factor)
- TXNIP (thioredoxin interacting protein)
- RBBP6 (RB binding protein 6, ubiquitin ligase)

Weak evidence from PAR-CLIP, PMID 26701625 (7):
- COX6C (cytochrome c oxidase subunit 6C)
- KLHDC10 (kelch domain containing 10)
- KLHL8 (kelch like family member 8)
- PLEKHM1 (pleckstrin homology and RUN domain containing M1)
- RAB3IP (RAB3A interacting protein)
- SBF1 (SET binding factor 1)
- SYNJ2BP (synaptojanin 2 binding protein)

Weak evidence from PAR-CLIP, PMID 27292025 (13):
DPP9 DSTYK GCNT3 GRB10 HNRNPUL1 ISY1 KPNA6 LRCH3 NDUFAF3 SLC12A6 TRIM65 VAMP3 ZNF70

microRNA: hsa-miR-302e
